Organism: Caenorhabditis elegans

Ligands in cell-cell communication lists:
mec-1: listed by Armingol 2022; Mechanosensory mechanism; ecm-component; ECM protein to DEG/ENaC channel (receptor of ECM mec proteins); literature supported
mec-5: listed by Armingol 2022; Mechanosensory mechanism; ecm-component; ECM protein to DEG/ENaC channel (receptor of ECM mec proteins); literature supported
mec-9: listed by Armingol 2022; Mechanosensory mechanism; ecm-component; ECM protein to DEG/ENaC channel (receptor of ECM mec proteins); literature supported

Receptor: mec-4
Protein name: Degenerin mec-4